microRNA: mmu-miR-344c-3p
Species: Mus musculus
Database: miRTarBase
Content: experimentally tested microRNA to target interactions; genes are those of the organism named

Weak evidence from HITS-CLIP, PMID 21258322 (8):
Chrnb4 Ddx19b Jmy Rrp1b Sec22c Slc6a20b Tmem263 Txnl4a

Weak evidence from HITS-CLIP, PMID 23142080 (1):
- Gnptg (N-acetylglucosamine-1-phosphotransferase, gamma subunit)

Weak evidence from HITS-CLIP, PMID 25083871 (2):
Hmgb2, Bcl2l11
